Protein: BID (BH3 interacting domain death agonist)
Organism: Homo sapiens
Source: PhosphoSitePlus regulatory sites
Protein type: Apoptosis; Mitochondrial
UniProt: P55957

Modified sites with a known effect (2):
- S64 phosphorylation: LQTDGNRsSHSRLGR | process: cell differentiation, induced; apoptosis, inhibited | PMID 36202990
- S67 phosphorylation: DGNRSSHsRLGRIEA | domain BID | process: cell cycle regulation; cell differentiation, induced; apoptosis, induced; apoptosis, inhibited | PMID 24767991; 36202990
